# ECF sigma factor SigX ECF sigma factor, SigX (sigX, PA1776)

Organism: Pseudomonas aeruginosa PAO1
Location: Cytoplasmic
General function: regulation of transcription, DNA-templated, DNA-templated transcription, initiation, positive regulation of cell growth
Specific function: DNA binding, sequence-specific DNA binding transcription factor activity, sigma factor activity